Pathway figure: Schematic signal transduction pathways underlying the interfunctional role of CO, NO, and H2S in the modulation of cell survival
Paper: Cellular Stress Responses, The Hormesis Paradigm, and Vitagenes: Novel Targets for Therapeutic Intervention in Neurodegenerative Disorders. Vittorio Calabrese, et al. Antioxid Redox Signal. 2010 Dec 1;13(11):1763-1811. PMC2966482, FIG. 12

Caption: Schematic signal transduction pathways underlying the interfunctional role of CO, NO, and H2S in the modulation of cell survival. NO exerts neuroprotection through stimulation of the sGC/cGMP/PKG system as well as through S-nitrosylation. As a consequence of S-nitrosylating reactions, inhibition of NFκB and caspase-3 activity and a decrease in cell death occur. NO-mediated transcriptional activation of the Keap1/Nrf2/ARE pathway, associated with activation of KCa++ channel and inhibition of mitochondrial energy transductions at level of complex IV (Cox), activates mitochondrial-dependent H2O2-mediated redox signaling, leading to upregulation of pro-survival mechanisms, such as vitagenes HO-1 and heat shock protein 70, Bcl2, and mitochondrial biogenesis. The latter results from activation of coactivator PGC-1α and mtTFA. CO-mediated activation of mitochondrial redox signaling results in antiinflammatory, antiproliferative, and antiapoptotic effects, which confer neuroprotection. This occurs through activation of multiple pathways, including PPARγ, PGC-1α, and mtTFA, which induce mitochondrial biogenesis; P38 MAPK, HIF1α, KCa++ channel, PI3K-Akt, and Nrf2, as well as inhibition of ERK-1/2. H2S is a highly reactive, strong reducing molecule that easily reacts with ROS and RNS, thus providing antioxidant activity and, in addition, activates ATP-sensitive potassium channels. Known cellular targets of H2S include cytochrome c oxidase (complex IV, Cox) and carbonic anhydrase (CA). This gas H2S has also been demonstrated to regulate cellular signal transduction pathways, including thioredoxin reductase, HO-1, and glutamyl-cysteine synthetase, resulting in cytoprotection. KATP, ATP-dependent K+; MAPK, mitogen-activated protein kinase; PI3K, phosphatidylinositol 3-kinase.
